Long-Chain-Acyl-CoAs (cpd29330) in ModelSEED biochemistry

formula C34H55N7O17P3RS, charge -4; SMILES *CCCCCCCCCCCCC(=O)SCCNC(=O)CCNC(=O)[C@H](O)C(C)(C)COP(=O)([O-])OP(=O)([O-])OC[C@H]1O[C@@H](n2cnc3c(N)ncnc32)[C@H](O)[C@@H]1OP(=O)([O-])[O-]

MetaCyc Long-Chain-Acyl-CoAs

Formed in:
- NAD + CoA + Long-Chain-Aldehydes <=> NADH + H+ + Long-Chain-Acyl-CoAs (rxn41007)
- NADP + CoA + Long-Chain-Aldehydes <=> NADPH + H+ + Long-Chain-Acyl-CoAs (rxn42704, EC 1.2.1.50)
- ATP + CoA + Long-Chain-Fatty-Acids <=> PPi + AMP + Long-Chain-Acyl-CoAs (rxn43010)
- 2 NADPH + Acetyl-CoA + 4 H+ + Malonyl-CoA <=> 2 NADP + CoA + CO2 + Long-Chain-Acyl-CoAs (rxn46599)
- H2O [inside] + ATP [inside] + Long-Chain-Acyl-CoAs [inside] => ADP [inside] + Phosphate [inside] + H+ [inside] + Long-Chain-Acyl-CoAs [outside] (rxn58850)
Consumed in:
- 2 NADPH + 2 H+ + Long-Chain-Acyl-CoAs <=> 2 NADP + CoA + Long-chain-alcohols (rxn40633, EC 1.2.1.84)
- Malonyl-CoA + Long-Chain-Acyl-CoAs <=> CoA + CO2 + VERY-LONG-CHAIN-FATTY-ACYL-COA (rxn41116)
- Very-Long-Chain-Alcohols + Long-Chain-Acyl-CoAs <=> CoA + VLC-alcohol-LC-acyl-ester (rxn41957, EC 2.3.1.75)
- Carnitine + Long-Chain-Acyl-CoAs <=> CoA + O-Long-Chain-Acyl-L-Carnitines (rxn42522)
- Long-chain-alcohols + Long-Chain-Acyl-CoAs <=> CoA + Wax-Esters (rxn44532)
- TRHL + Long-Chain-Acyl-CoAs <=> CoA + CPD-18702 (rxn47006)
- Ethanol + Long-Chain-Acyl-CoAs <=> CoA + Long-Chain-Acyl-Ethyl-Esters (rxn47539)
- 6 NADPH + 6 H+ + 3 D-methylmalonyl-CoA + ACP + Long-Chain-Acyl-CoAs <=> 3 H2O + 6 NADP + 4 CoA + 3 CO2 (rxn47719)
- Glycerone-phosphate + Long-Chain-Acyl-CoAs <=> CoA + CPD-415 (rxn48179)
- NADPH + O2 + H+ + Long-Chain-Acyl-CoAs <=> H2O + NADP + Omega-hydroxy-fatty-acyl-coa (rxn48424)
- H2O + Long-Chain-Acyl-CoAs <=> CoA + H+ + Long-Chain-Fatty-Acids (rxn48463)
- Sphingoids + Long-Chain-Acyl-CoAs <=> CoA + H+ + a long-chain ceramide (rxn57551)
- Sterols + Long-Chain-Acyl-CoAs <=> CoA + a long-chain 3-hydroxysterol ester (rxn59027)
- Cholesterol + Long-Chain-Acyl-CoAs <=> CoA + a long-chain acyl-cholesterol ester (rxn60276)